Tetrachlorodibenzodioxin (part 15 of 41)
Mus musculus, Comparative Toxicogenomics Database, MeSH D013749

- [Tetrachlorodibenzodioxin results in increased activity of AHR protein] which results in increased expression of UGT1A6A mRNA (PMID 22496397)
- [Tetrachlorodibenzodioxin results in increased activity of AHR protein] which results in increased expression of UGT1A9 mRNA (PMID 22496397)
- [Tetrachlorodibenzodioxin results in increased activity of AHR protein] which results in increased expression of UGT2B35 mRNA (PMID 22496397)
- Tetrachlorodibenzodioxin results in increased activity of [SRC protein binds to AHR protein] (PMID 8937476)
- [Tetrachlorodibenzodioxin results in increased expression of AHR mRNA] which results in increased expression of FASL mRNA (PMID 18334599)
- [Tetrachlorodibenzodioxin results in increased expression of AHR mRNA] which results in increased expression of FAS mRNA (PMID 18334599)
- [Tetrachlorodibenzodioxin results in increased localization of AHR protein] which results in increased expression of CYP1A1 mRNA (PMID 8215422)
- [Tetrachlorodibenzodioxin results in increased localization of AHR protein] which results in increased expression of CYP1A2 mRNA (PMID 8215422)
- Tetrachlorodibenzodioxin results in increased localization of and results in increased degradation of AHR protein (PMID 12237327)
- Tetrachlorodibenzodioxin results in increased phosphorylation of and results in increased localization of AHR protein (PMID 17880909)
- Tetradecanoylphorbol Acetate inhibits the reaction [Tetrachlorodibenzodioxin results in increased expression of AHR protein] (PMID 8390902)
- TFAP2A mRNA affects the reaction [Tetrachlorodibenzodioxin results in increased degradation of AHR protein] (PMID 16085934)
- Thapsigargin inhibits the reaction [Tetrachlorodibenzodioxin results in increased activity of AHR protein] (PMID 15364539)
- TIPARP gene mutant form inhibits the reaction [Tetrachlorodibenzodioxin results in increased degradation of AHR protein] (PMID 24806346, 25975270)
- TIPARP gene mutant form promotes the reaction [Tetrachlorodibenzodioxin promotes the reaction [AHR protein binds to CYP1B1 gene]] (PMID 29873790)
- Tretinoin inhibits the reaction [Tetrachlorodibenzodioxin results in increased expression of AHR protein] (PMID 40024514)
- U 0126 inhibits the reaction [Tetrachlorodibenzodioxin promotes the reaction [AHR protein modified form binds to ARNT protein modified form]] (PMID 20450880)
- U 0126 inhibits the reaction [Tetrachlorodibenzodioxin results in increased activity of AHR protein] (PMID 12213569)
- U 0126 inhibits the reaction [Tetrachlorodibenzodioxin results in increased activity of [AHR protein modified form co-treated with ARNT protein modified form]] (PMID 20450880)
- Vanadium inhibits the reaction [Tetrachlorodibenzodioxin results in increased activity of AHR protein] (PMID 23423713)
- Vitamin A inhibits the reaction [Tetrachlorodibenzodioxin results in increased expression of AHR mRNA] (PMID 15728703)
- WNT3A protein inhibits the reaction [[Tetrachlorodibenzodioxin binds to and results in increased activity of AHR protein] which results in decreased expression of KRT19 mRNA] (PMID 21602191)
- WNT3A protein promotes the reaction [[Tetrachlorodibenzodioxin binds to and results in increased activity of AHR protein] which results in decreased expression of CTNNB1 protein] (PMID 21602191)
- WNT3A protein promotes the reaction [[Tetrachlorodibenzodioxin binds to and results in increased activity of AHR protein] which results in decreased expression of CTNNB1 protein modified form] (PMID 21602191)
- WNT3A protein promotes the reaction [[Tetrachlorodibenzodioxin binds to and results in increased activity of AHR protein] which results in increased expression of CYP1A1 mRNA] (PMID 21602191)
- WNT3A protein promotes the reaction [[Tetrachlorodibenzodioxin binds to and results in increased activity of AHR protein] which results in increased expression of CYP1A1 protein] (PMID 21602191)
- WNT3A protein promotes the reaction [[Tetrachlorodibenzodioxin binds to and results in increased activity of AHR protein] which results in increased expression of CYP1B1 mRNA] (PMID 21602191)
- WNT3A protein promotes the reaction [[Tetrachlorodibenzodioxin binds to and results in increased activity of AHR protein] which results in increased expression of CYP1B1 protein] (PMID 21602191)
- actein inhibits the reaction [Tetrachlorodibenzodioxin results in increased expression of AHRR protein] (PMID 28836330)
- AHRR gene mutant form promotes the reaction [Tetrachlorodibenzodioxin results in increased expression of CYP1A1 mRNA] (PMID 24806346)
- AHRR gene mutant form promotes the reaction [Tetrachlorodibenzodioxin results in increased expression of CYP1B1 mRNA] (PMID 24806346)
- AHRR protein affects the reaction [Tetrachlorodibenzodioxin results in increased activity of GPT protein] (PMID 26862745)
- AHRR protein affects the reaction [Tetrachlorodibenzodioxin results in increased expression of CXCL14 mRNA] (PMID 26862745)
- AHRR protein affects the reaction [Tetrachlorodibenzodioxin results in increased expression of CXCL2 mRNA] (PMID 26862745)
- AHRR protein affects the reaction [Tetrachlorodibenzodioxin results in increased expression of CXCL3 mRNA] (PMID 26862745)
- AHRR protein affects the reaction [Tetrachlorodibenzodioxin results in increased expression of CXCL5 mRNA] (PMID 26862745)
- AHRR protein affects the reaction [Tetrachlorodibenzodioxin results in increased expression of CYP1A1 mRNA] (PMID 26862745)
- AHRR protein affects the reaction [Tetrachlorodibenzodioxin results in increased expression of CYP1A1 protein] (PMID 26862745)
- AHRR protein affects the reaction [Tetrachlorodibenzodioxin results in increased expression of IL1B mRNA] (PMID 26862745)
- AHRR protein affects the reaction [Tetrachlorodibenzodioxin results in increased expression of IL1B protein] (PMID 26862745)
- AHRR protein affects the reaction [Tetrachlorodibenzodioxin results in increased expression of IL6 mRNA] (PMID 26862745)
- AHRR protein affects the reaction [Tetrachlorodibenzodioxin results in increased expression of PTGS2 mRNA] (PMID 26862745)
- AHRR protein affects the reaction [Tetrachlorodibenzodioxin results in increased expression of TNF mRNA] (PMID 26862745)
- ARNT affects the reaction [Tetrachlorodibenzodioxin results in increased expression of AHRR mRNA] (PMID 20935161)
- Bucladesine inhibits the reaction [Tetrachlorodibenzodioxin results in increased expression of AHRR mRNA] (PMID 21979172)
- TIPARP gene mutant form promotes the reaction [Tetrachlorodibenzodioxin results in increased expression of AHRR mRNA] (PMID 29873790, 34129049)
- [TIPARP gene mutant form results in increased susceptibility to Tetrachlorodibenzodioxin] which results in increased expression of AHRR mRNA (PMID 25975270)
- tributyltin inhibits the reaction [Tetrachlorodibenzodioxin results in increased expression of AHRR mRNA] (PMID 22749964)
- [Tetrachlorodibenzodioxin co-treated with Ethinyl Estradiol] results in increased expression of AHSA1 mRNA (PMID 17942748)
- [Tetrachlorodibenzodioxin co-treated with Ethinyl Estradiol] results in increased expression of AHSG mRNA (PMID 17942748)
- [Tetrachlorodibenzodioxin co-treated with Ethinyl Estradiol] results in increased expression of AHSP mRNA (PMID 17942748)
- [Tetrachlorodibenzodioxin co-treated with Ethinyl Estradiol] results in increased expression of AIF1 mRNA (PMID 17942748)
- [Tetrachlorodibenzodioxin co-treated with Ethinyl Estradiol] results in increased expression of AIFM1 mRNA (PMID 17942748)
- [Tetrachlorodibenzodioxin co-treated with Ethinyl Estradiol] results in increased expression of AIFM2 mRNA (PMID 17942748)
- [Tetrachlorodibenzodioxin co-treated with Ethinyl Estradiol] results in increased expression of AIG1 mRNA (PMID 17942748)
- [Tetrachlorodibenzodioxin co-treated with Ethinyl Estradiol] results in increased expression of AIMP1 mRNA (PMID 17942748)
- AIP protein promotes the reaction [Tetrachlorodibenzodioxin results in increased expression of CYP1A1 mRNA] (PMID 9083006)
- [Decitabine co-treated with Tetrachlorodibenzodioxin] results in decreased expression of AK4 mRNA (PMID 15251184)
- [Tetrachlorodibenzodioxin co-treated with Ethinyl Estradiol] results in increased expression of AKAP3 mRNA (PMID 17942748)
- [Tetrachlorodibenzodioxin co-treated with Ethinyl Estradiol] results in increased expression of AKAP4 mRNA (PMID 17942748)
- [Tetrachlorodibenzodioxin co-treated with Ethinyl Estradiol] results in decreased expression of AKAP8 mRNA (PMID 17942748)
- Tetrachlorodibenzodioxin inhibits the reaction [2,4,5,2',4',5'-hexachlorobiphenyl results in increased expression of AKR1B7 mRNA] (PMID 21851831)
- [TIPARP gene mutant form results in increased susceptibility to Tetrachlorodibenzodioxin] which results in decreased expression of AKR1B8 mRNA (PMID 25975270)
- [Tetrachlorodibenzodioxin co-treated with 2,4,5,2',4',5'-hexachlorobiphenyl co-treated with Diethylhexyl Phthalate co-treated with bisphenol A] results in increased expression of AKR1C14 mRNA (PMID 28433925)
- 2,4,5,2',4',5'-hexachlorobiphenyl promotes the reaction [Tetrachlorodibenzodioxin results in decreased expression of AKR1C20 mRNA] (PMID 21851831)
- Tetrachlorodibenzodioxin promotes the reaction [2,4,5,2',4',5'-hexachlorobiphenyl results in decreased expression of AKR1C20 mRNA] (PMID 21851831)
- 2-(4-morpholinyl)-8-phenyl-4H-1-benzopyran-4-one inhibits the reaction [Tetrachlorodibenzodioxin results in increased phosphorylation of AKT1 protein] (PMID 28302560)
- [Tetrachlorodibenzodioxin co-treated with Ethinyl Estradiol] results in increased expression of AKT1 mRNA (PMID 17942748)
- [Tetrachlorodibenzodioxin co-treated with Ethinyl Estradiol] results in increased expression of AKT1S1 mRNA (PMID 17942748)
- [Tetrachlorodibenzodioxin co-treated with Ethinyl Estradiol] results in increased expression of AKT2 mRNA (PMID 17942748)
- [Tetrachlorodibenzodioxin co-treated with Ethinyl Estradiol] results in increased expression of AKTIP mRNA (PMID 17942748)
- [Tetrachlorodibenzodioxin co-treated with Ethinyl Estradiol] results in increased expression of ALAD mRNA (PMID 17942748)
- [Tetrachlorodibenzodioxin co-treated with Ethinyl Estradiol] results in increased expression of ALAS2 mRNA (PMID 17942748)
- [Tetrachlorodibenzodioxin co-treated with Ethinyl Estradiol] results in decreased expression of ALB mRNA (PMID 17942748)
- [Tetrachlorodibenzodioxin co-treated with Ethinyl Estradiol] results in increased expression of ALB mRNA (PMID 17942748)
- ALDH1A3 results in increased susceptibility to Tetrachlorodibenzodioxin (PMID 21807577)
- [Tetrachlorodibenzodioxin co-treated with 2,4,5,2',4',5'-hexachlorobiphenyl co-treated with Diethylhexyl Phthalate co-treated with bisphenol A] results in decreased expression of ALDH1B1 mRNA (PMID 28433925)
- [Tetrachlorodibenzodioxin co-treated with Ethinyl Estradiol] results in increased expression of ALDH1L1 mRNA (PMID 17942748)
- ARNT protein promotes the reaction [Tetrachlorodibenzodioxin results in increased expression of ALDH3A1 mRNA] (PMID 7828219)
- CHUK protein affects the reaction [Tetrachlorodibenzodioxin results in increased expression of ALDH3A1 mRNA] (PMID 24519526)
- Estradiol promotes the reaction [Tetrachlorodibenzodioxin results in increased expression of ALDH3A1 mRNA] (PMID 18691609)
- [Tetrachlorodibenzodioxin co-treated with 2,4,5,2',4',5'-hexachlorobiphenyl co-treated with Diethylhexyl Phthalate co-treated with bisphenol A] results in increased expression of ALDH3A2 mRNA (PMID 28433925)
- [Tetrachlorodibenzodioxin co-treated with Ethinyl Estradiol] results in increased expression of ALDH3B1 mRNA (PMID 17942748)
- [TIPARP gene mutant form results in increased susceptibility to Tetrachlorodibenzodioxin] which results in increased expression of ALDH3B1 mRNA (PMID 25975270)
- [Tetrachlorodibenzodioxin co-treated with Ethinyl Estradiol] results in increased expression of ALDH5A1 mRNA (PMID 17942748)
- [Tetrachlorodibenzodioxin co-treated with Ethinyl Estradiol] results in increased expression of ALDOA mRNA (PMID 17942748)
- [Tetrachlorodibenzodioxin co-treated with Ethinyl Estradiol] results in increased expression of ALDOC mRNA (PMID 17942748)
- [TIPARP gene mutant form results in increased susceptibility to Tetrachlorodibenzodioxin] which results in decreased expression of ALG2 mRNA (PMID 25975270)
- [Tetrachlorodibenzodioxin co-treated with Ethinyl Estradiol] results in increased expression of ALG3 mRNA (PMID 17942748)
- [TIPARP gene mutant form results in increased susceptibility to Tetrachlorodibenzodioxin] which results in decreased expression of ALG8 mRNA (PMID 25975270)
- [Tetrachlorodibenzodioxin co-treated with Ethinyl Estradiol] results in increased expression of ALG9 mRNA (PMID 17942748)
- [Tetrachlorodibenzodioxin co-treated with Ethinyl Estradiol] results in increased expression of ALOX12 mRNA (PMID 17942748)
- [TIPARP gene mutant form results in increased susceptibility to Tetrachlorodibenzodioxin] which results in increased expression of ALOX12 mRNA (PMID 25975270)
- [Decitabine co-treated with Tetrachlorodibenzodioxin] results in decreased expression of ALOX12B mRNA (PMID 15251184)
- [Tetrachlorodibenzodioxin co-treated with Ethinyl Estradiol] results in increased expression of ALOX12E mRNA (PMID 17942748)
- 2-methyl-2H-pyrazole-3-carboxylic acid (2-methyl-4-o-tolylazophenyl)amide inhibits the reaction [Tetrachlorodibenzodioxin results in decreased expression of ALPL mRNA] (PMID 25194622)
- actein inhibits the reaction [Tetrachlorodibenzodioxin results in decreased expression of ALPL mRNA] (PMID 28836330)
- actein inhibits the reaction [Tetrachlorodibenzodioxin results in decreased expression of ALPL protein] (PMID 28836330)
- tributyltin promotes the reaction [Tetrachlorodibenzodioxin results in decreased expression of ALPL mRNA] (PMID 22749964)
- [Tetrachlorodibenzodioxin co-treated with Ethinyl Estradiol] results in increased expression of ALPPL2 mRNA (PMID 17942748)
- [Tetrachlorodibenzodioxin co-treated with Ethinyl Estradiol] results in increased expression of ALS2 mRNA (PMID 17942748)
- [Tetrachlorodibenzodioxin co-treated with Ethinyl Estradiol] results in increased expression of AMBP mRNA (PMID 17942748)
- [Tetrachlorodibenzodioxin co-treated with Ethinyl Estradiol] results in increased expression of AMFR mRNA (PMID 17942748)
- [TIPARP gene mutant form results in increased susceptibility to Tetrachlorodibenzodioxin] which results in decreased expression of AMIGO2 mRNA (PMID 25975270)
- [TIPARP gene mutant form results in increased susceptibility to Tetrachlorodibenzodioxin] which results in decreased expression of AMIGO3 mRNA (PMID 25975270)
- [TIPARP gene mutant form results in increased susceptibility to Tetrachlorodibenzodioxin] which results in increased expression of AMOT mRNA (PMID 25975270)
- [Tetrachlorodibenzodioxin co-treated with Ethinyl Estradiol] results in increased expression of AMPH mRNA (PMID 17942748)
- [Tetrachlorodibenzodioxin co-treated with Ethinyl Estradiol] results in decreased expression of AMY1 mRNA (PMID 17942748)
- [Tetrachlorodibenzodioxin co-treated with Ethinyl Estradiol] results in decreased expression of AMY2A5 mRNA (PMID 17942748)
- [Tetrachlorodibenzodioxin co-treated with Ethinyl Estradiol] results in increased expression of ANAPC1 mRNA (PMID 17942748)
- [TIPARP gene mutant form results in increased susceptibility to Tetrachlorodibenzodioxin] which results in decreased expression of ANAPC16 mRNA (PMID 25975270)
- [Dietary Sucrose co-treated with Dietary Fats co-treated with bisphenol A co-treated with Diethylhexyl Phthalate co-treated with Tetrachlorodibenzodioxin co-treated with 2,4,5,2',4',5'-hexachlorobiphenyl] results in increased expression of ANGPTL4 mRNA (PMID 30722647)
- [Tetrachlorodibenzodioxin co-treated with 2,4,5,2',4',5'-hexachlorobiphenyl co-treated with Diethylhexyl Phthalate co-treated with bisphenol A] results in increased expression of ANGPTL4 mRNA (PMID 28433925)
- [Tetrachlorodibenzodioxin co-treated with EGF protein] inhibits the reaction [[Dexamethasone co-treated with Rosiglitazone co-treated with 1-Methyl-3-isobutylxanthine co-treated with INS1 protein] results in increased expression of ANGPTL4 mRNA] (PMID 16054899)
- [Tetrachlorodibenzodioxin co-treated with EGF protein] results in decreased expression of ANGPTL4 mRNA (PMID 16054899)
- Tetrachlorodibenzodioxin inhibits the reaction [[Dexamethasone co-treated with Rosiglitazone co-treated with 1-Methyl-3-isobutylxanthine co-treated with INS1 protein] results in increased expression of ANGPTL4 mRNA] (PMID 16054899)
- [Tetrachlorodibenzodioxin co-treated with Ethinyl Estradiol] results in increased expression of ANK mRNA (PMID 17942748)
- [Tetrachlorodibenzodioxin co-treated with Ethinyl Estradiol] results in increased expression of ANK1 mRNA (PMID 17942748)
- [TIPARP gene mutant form results in increased susceptibility to Tetrachlorodibenzodioxin] which results in decreased expression of ANKHD1 mRNA (PMID 25975270)
- [Tetrachlorodibenzodioxin affects the methylation of ANKRD1 intron] which results in increased expression of ANKRD1 mRNA (PMID 33017471, 33017471)
- [Tetrachlorodibenzodioxin co-treated with Ethinyl Estradiol] results in increased expression of ANKRD10 mRNA (PMID 17942748)
- [Tetrachlorodibenzodioxin co-treated with Ethinyl Estradiol] results in increased expression of ANKRD17 mRNA (PMID 17942748)
- [Tetrachlorodibenzodioxin co-treated with Ethinyl Estradiol] results in increased expression of ANKRD24 mRNA (PMID 17942748)
- [Tetrachlorodibenzodioxin affects the methylation of ANKRD50 intron] which results in increased expression of ANKRD50 mRNA (PMID 33017471, 33017471)
- [Tetrachlorodibenzodioxin co-treated with Ethinyl Estradiol] results in increased expression of ANKS1 mRNA (PMID 17942748)
- [TIPARP gene mutant form results in increased susceptibility to Tetrachlorodibenzodioxin] which results in increased expression of ANP32A mRNA (PMID 25975270)
- [Tetrachlorodibenzodioxin co-treated with Ethinyl Estradiol] results in increased expression of ANP32B mRNA (PMID 17942748)
- [Tetrachlorodibenzodioxin co-treated with Ethinyl Estradiol] results in increased expression of ANTXR2 mRNA (PMID 17942748)
- [TIPARP gene mutant form results in increased susceptibility to Tetrachlorodibenzodioxin] which results in increased expression of ANTXR2 mRNA (PMID 25975270)
- [Tetrachlorodibenzodioxin co-treated with Ethinyl Estradiol] results in increased expression of ANXA13 mRNA (PMID 17942748)
- [Tetrachlorodibenzodioxin co-treated with Ethinyl Estradiol] results in increased expression of ANXA2 mRNA (PMID 17942748)
- [Tetrachlorodibenzodioxin co-treated with Ethinyl Estradiol] results in increased expression of ANXA3 mRNA (PMID 17942748)
- [Tetrachlorodibenzodioxin co-treated with Ethinyl Estradiol] results in increased expression of ANXA6 mRNA (PMID 17942748)
- 2,4,5,2',4',5'-hexachlorobiphenyl promotes the reaction [Tetrachlorodibenzodioxin results in increased expression of AOX1 mRNA] (PMID 21851831)
- [Tetrachlorodibenzodioxin co-treated with Vitamin A] results in increased activity of AOX1 protein (PMID 16292751)
- [Tetrachlorodibenzodioxin co-treated with Vitamin A] results in increased expression of AOX1 mRNA (PMID 16292751)
- Tetrachlorodibenzodioxin promotes the reaction [2,4,5,2',4',5'-hexachlorobiphenyl results in increased expression of AOX1 mRNA] (PMID 21851831)
- [TIPARP gene mutant form results in increased susceptibility to Tetrachlorodibenzodioxin] which results in increased expression of AOX1 mRNA (PMID 25975270)
- tungstate inhibits the reaction [Tetrachlorodibenzodioxin results in increased expression of AOX1 protein] (PMID 15664268)
- Vitamin A inhibits the reaction [Tetrachlorodibenzodioxin results in increased activity of AOX1 protein] (PMID 16292751)
- Vitamin A inhibits the reaction [Tetrachlorodibenzodioxin results in increased expression of AOX1 mRNA] (PMID 16292751)
- [Tetrachlorodibenzodioxin co-treated with 2,4,5,2',4',5'-hexachlorobiphenyl co-treated with Diethylhexyl Phthalate co-treated with bisphenol A] results in decreased expression of AOX3 mRNA (PMID 28433925)
- tungstate inhibits the reaction [Tetrachlorodibenzodioxin results in increased expression of AOX3 protein] (PMID 15664268)
- [Tetrachlorodibenzodioxin co-treated with Ethinyl Estradiol] results in decreased expression of AP1B1 mRNA (PMID 17942748)
- [Tetrachlorodibenzodioxin co-treated with Lipopolysaccharides] results in increased methylation of AP1B1 gene (PMID 21212295)
- [Tetrachlorodibenzodioxin co-treated with Ethinyl Estradiol] results in increased expression of AP1G1 mRNA (PMID 17942748)
- [Tetrachlorodibenzodioxin co-treated with Ethinyl Estradiol] results in increased expression of AP1M2 mRNA (PMID 17942748)
- [Tetrachlorodibenzodioxin co-treated with Ethinyl Estradiol] results in increased expression of AP1S1 mRNA (PMID 17942748)
- [Tetrachlorodibenzodioxin co-treated with Ethinyl Estradiol] results in decreased expression of AP2A1 mRNA (PMID 17942748)
- [Tetrachlorodibenzodioxin co-treated with Lipopolysaccharides] results in decreased methylation of AP2A1 gene (PMID 21212295)
- [Tetrachlorodibenzodioxin co-treated with Ethinyl Estradiol] results in increased expression of AP2B1 mRNA (PMID 17942748)
- [Tetrachlorodibenzodioxin co-treated with Ethinyl Estradiol] results in increased expression of AP2M1 mRNA (PMID 17942748)
- [Tetrachlorodibenzodioxin co-treated with Ethinyl Estradiol] results in increased expression of AP3B1 mRNA (PMID 17942748)
- [Tetrachlorodibenzodioxin co-treated with Ethinyl Estradiol] results in increased expression of AP3M1 mRNA (PMID 17942748)
- [Tetrachlorodibenzodioxin co-treated with Ethinyl Estradiol] results in increased expression of AP3S1 mRNA (PMID 17942748)
- [Tetrachlorodibenzodioxin co-treated with Ethinyl Estradiol] results in increased expression of AP3S2 mRNA (PMID 17942748)
- [Tetrachlorodibenzodioxin co-treated with Ethinyl Estradiol] results in increased expression of AP4M1 mRNA (PMID 17942748)
- [Tetrachlorodibenzodioxin co-treated with Ethinyl Estradiol] results in increased expression of APBA3 mRNA (PMID 17942748)
- [Tetrachlorodibenzodioxin co-treated with Ethinyl Estradiol] results in increased expression of APBB2 mRNA (PMID 17942748)
- [Tetrachlorodibenzodioxin co-treated with Ethinyl Estradiol] results in increased expression of APBB3 mRNA (PMID 17942748)
- [Tetrachlorodibenzodioxin co-treated with EGF protein] results in decreased expression of APCDD1 mRNA (PMID 16054899)
- [Tetrachlorodibenzodioxin co-treated with Ethinyl Estradiol] results in increased expression of APEH mRNA (PMID 17942748)
- [Tetrachlorodibenzodioxin co-treated with Ethinyl Estradiol] results in increased expression of APEX1 mRNA (PMID 17942748)
- [Tetrachlorodibenzodioxin co-treated with Ethinyl Estradiol] results in increased expression of APEX2 mRNA (PMID 17942748)
- [Tetrachlorodibenzodioxin co-treated with Ethinyl Estradiol] results in increased expression of APLP1 mRNA (PMID 17942748)
- [Tetrachlorodibenzodioxin co-treated with Ethinyl Estradiol] results in increased expression of APOA1 mRNA (PMID 17942748)
- [Tetrachlorodibenzodioxin co-treated with 2,4,5,2',4',5'-hexachlorobiphenyl co-treated with Diethylhexyl Phthalate co-treated with bisphenol A] results in increased expression of APOA4 mRNA (PMID 28433925)
- [Tetrachlorodibenzodioxin co-treated with Ethinyl Estradiol] results in increased expression of APOA4 mRNA (PMID 17942748)
- [Dietary Sucrose co-treated with Dietary Fats co-treated with bisphenol A co-treated with Diethylhexyl Phthalate co-treated with Tetrachlorodibenzodioxin co-treated with 2,4,5,2',4',5'-hexachlorobiphenyl] results in decreased expression of APOA5 mRNA (PMID 30722647)
- [TIPARP gene mutant form results in increased susceptibility to Tetrachlorodibenzodioxin] which results in decreased expression of APOA5 mRNA (PMID 25975270)
- [Tetrachlorodibenzodioxin co-treated with Ethinyl Estradiol] results in increased expression of APOB mRNA (PMID 17942748)
- Tetrachlorodibenzodioxin promotes the reaction [NFE2L2 gene mutant form results in decreased expression of APOB mRNA] (PMID 21846477)
- [bisphenol A co-treated with Diethylhexyl Phthalate co-treated with Tetrachlorodibenzodioxin co-treated with 2,4,5,2',4',5'-hexachlorobiphenyl] results in decreased expression of APOC3 mRNA (PMID 30722647)
- [Dietary Fats co-treated with Dietary Sucrose] inhibits the reaction [[bisphenol A co-treated with Diethylhexyl Phthalate co-treated with Tetrachlorodibenzodioxin co-treated with 2,4,5,2',4',5'-hexachlorobiphenyl] results in decreased expression of APOC3 mRNA] (PMID 30722647)
- [Dietary Sucrose co-treated with Dietary Fats co-treated with bisphenol A co-treated with Diethylhexyl Phthalate co-treated with Tetrachlorodibenzodioxin co-treated with 2,4,5,2',4',5'-hexachlorobiphenyl] results in increased expression of APOC3 mRNA (PMID 30722647)
- APOE protein affects the susceptibility to Tetrachlorodibenzodioxin (PMID 12213967, 21441140)
- [Tetrachlorodibenzodioxin co-treated with Ethinyl Estradiol] results in decreased expression of APOE mRNA (PMID 17942748)
- [Tetrachlorodibenzodioxin co-treated with Ethinyl Estradiol] results in increased expression of APOH mRNA (PMID 17942748)
- [Tetrachlorodibenzodioxin co-treated with 2,4,5,2',4',5'-hexachlorobiphenyl co-treated with Diethylhexyl Phthalate co-treated with bisphenol A] results in increased expression of APOL7A mRNA (PMID 28433925)
- [Tetrachlorodibenzodioxin co-treated with 2,4,5,2',4',5'-hexachlorobiphenyl co-treated with Diethylhexyl Phthalate co-treated with bisphenol A] results in decreased expression of APOM mRNA (PMID 28433925)
- [Tetrachlorodibenzodioxin co-treated with Ethinyl Estradiol] results in increased expression of APOM mRNA (PMID 17942748)
- [Tetrachlorodibenzodioxin co-treated with Ethinyl Estradiol] results in decreased expression of APP mRNA (PMID 17942748)
- [Tetrachlorodibenzodioxin co-treated with Ethinyl Estradiol] results in increased expression of APRT mRNA (PMID 17942748)
- [Tetrachlorodibenzodioxin co-treated with Ethinyl Estradiol] results in decreased expression of AQP1 mRNA (PMID 17942748)
- Tetrachlorodibenzodioxin inhibits the reaction [EGF protein results in increased expression of AQP1 mRNA] (PMID 15667827)
- [Tetrachlorodibenzodioxin co-treated with Ethinyl Estradiol] results in increased expression of AQP3 mRNA (PMID 17942748)
- Tetrachlorodibenzodioxin inhibits the reaction [Estradiol results in increased expression of AQP3 mRNA] (PMID 24052564)
- Tetrachlorodibenzodioxin inhibits the reaction [Estradiol results in increased expression of AQP5 mRNA] (PMID 24052564)
- [Tetrachlorodibenzodioxin co-treated with Ethinyl Estradiol] results in increased expression of AQP7 mRNA (PMID 17942748)
- [Tetrachlorodibenzodioxin co-treated with Ethinyl Estradiol] results in increased expression of AQP8 mRNA (PMID 17942748)
- [TIPARP gene mutant form results in increased susceptibility to Tetrachlorodibenzodioxin] which results in increased expression of AQP8 mRNA (PMID 25975270)
- [bisphenol A co-treated with Diethylhexyl Phthalate co-treated with Tetrachlorodibenzodioxin co-treated with 2,4,5,2',4',5'-hexachlorobiphenyl] affects the expression of AR mRNA (PMID 30722647)
- [Dietary Fats affects the susceptibility to Tetrachlorodibenzodioxin] which results in increased expression of AR mRNA (PMID 28774668)
- [Dietary Fats co-treated with Dietary Sucrose] affects the reaction [[bisphenol A co-treated with Diethylhexyl Phthalate co-treated with Tetrachlorodibenzodioxin co-treated with 2,4,5,2',4',5'-hexachlorobiphenyl] affects the expression of AR mRNA] (PMID 30722647)
- [Tetrachlorodibenzodioxin co-treated with Ethinyl Estradiol] results in increased expression of ARAF mRNA (PMID 17942748)
- [Tetrachlorodibenzodioxin co-treated with Ethinyl Estradiol] results in increased expression of ARC mRNA (PMID 17942748)
- [Tetrachlorodibenzodioxin co-treated with Ethinyl Estradiol] results in increased expression of ARCN1 mRNA (PMID 17942748)
- [Tetrachlorodibenzodioxin co-treated with Ethinyl Estradiol] results in increased expression of ARF2 mRNA (PMID 17942748)
- [Tetrachlorodibenzodioxin co-treated with Ethinyl Estradiol] results in increased expression of ARF4 mRNA (PMID 17942748)
- [TIPARP gene mutant form results in increased susceptibility to Tetrachlorodibenzodioxin] which results in decreased expression of ARFGAP1 mRNA (PMID 25975270)
- [Tetrachlorodibenzodioxin co-treated with Ethinyl Estradiol] results in increased expression of ARFGAP2 mRNA (PMID 17942748)
- [Tetrachlorodibenzodioxin co-treated with Ethinyl Estradiol] results in increased expression of ARFIP2 mRNA (PMID 17942748)
- [TIPARP gene mutant form results in increased susceptibility to Tetrachlorodibenzodioxin] which results in decreased expression of ARFIP2 mRNA (PMID 25975270)
- [Tetrachlorodibenzodioxin co-treated with Ethinyl Estradiol] results in increased expression of ARG1 mRNA (PMID 17942748)
- [Tetrachlorodibenzodioxin co-treated with Ethinyl Estradiol] results in increased expression of ARHGAP1 mRNA (PMID 17942748)
- [Tetrachlorodibenzodioxin co-treated with Ethinyl Estradiol] results in increased expression of ARHGAP17 mRNA (PMID 17942748)
- [Tetrachlorodibenzodioxin co-treated with Ethinyl Estradiol] results in decreased expression of ARHGAP18 mRNA (PMID 17942748)
- [Tetrachlorodibenzodioxin co-treated with Ethinyl Estradiol] results in increased expression of ARHGAP22 mRNA (PMID 17942748)
- [TIPARP gene mutant form results in increased susceptibility to Tetrachlorodibenzodioxin] which results in decreased expression of ARHGAP32 mRNA (PMID 25975270)
